Relations of Homo sapiens DGKD in Comparative Toxicogenomics Database, through Pathway Commons

DGKD is affected by (-)-epigallocatechin 3-gallate [PMID 22079256]; Arsenic [PMID 25304211]; FR900359 [PMID 37730182]; Glucose [PMID 22974639]; LY294002 [PMID 22974639]; all-trans-retinoic acid [PMID 33167477]; arsenite(3-) [PMID 23974009]; benzo[a]pyrene diol epoxide I [PMID 19150397]; bisphenol A [PMID 31601247]; bisphenol F [PMID 31601247]; cadmium atom [PMID 35301059]; clothianidin [PMID 31626844]; cyclosporin A [PMID 25562108]; dicrotophos [PMID 28302478]; fulvestrant [PMID 31601247]; menadione [PMID 20044591]; paracetamol [PMID 22230336, 33387578]; potassium chromate [PMID 22079256]; progesterone [PMID 21540246]; sunitinib [PMID 31533062]; testosterone [PMID 33359661].